# sulfate/thiosulfate transport system permease protein
KEGG ortholog K02047
Symbol: cysW

Pathways
  Sulfur metabolism (map00920)
  ABC transporters (map02010)

Modules
  Sulfate-sulfur assimilation (M00616)

Functional classification
  KEGG Orthology (KO) > Brite Hierarchies > Protein families: signaling and cellular processes > Transporters
  Transporters > ABC transporters, prokaryotic type > Mineral and organic ion transporters > Sulfate/thiosulfate transporter

Genes in model organisms
  Escherichia coli K-12 MG1655: cysW
  Mycobacterium tuberculosis H37Rv: cysW
  Pseudomonas aeruginosa PAO1: cysW
  Synechocystis sp. PCC 6803: cysW

Cross-references
  COG: COG4208
  TC: 3.A.1.6.1 3.A.1.6.3 3.A.1.6.7

References
  Sirko A et al. Sulfate and thiosulfate transport in Escherichia coli K-12: nucleotide sequence and expression of the cysTWAM gene cluster. J Bacteriol 172:3351-7 (1990) PMID:2188958
  Hryniewicz MM and Kredich NM. The cysP promoter of Salmonella typhimurium: characterization of two binding sites for CysB protein, studies of in vivo transcription initiation, and demonstration of the anti-inducer effects of thiosulfate. J Bacteriol 173:5876-86 (1991) PMID:1909324
  Green LS et al. A region of a cyanobacterial genome required for sulfate transport. Proc Natl Acad Sci U S A 86:1949-53 (1989) PMID:2538823
